Caption: The hypoxia-inducible factor (HIF)-1 pathway. The HIF-1α gene is transcribed in the nucleus with the help of specificity protein (Sp) 1, P300, and HIF-1β. Once translated in the cytoplasm, the HIF-1α protein can either become hydroxylated and ubiquinated, in which case it will be degraded by proteasomes (under normal oxygen conditions). In the setting of hypoxia, it can re-enter the nucleus and form a transcription complex with the HIF-1β subunit. If successfully stabilized with the latter subunit, the final complex ultimately will function to regulate target genes such as vascular endothelial growth factor and cathepsin D. Possible therapeutic intervention points are: the hydroxylation that leads to degradation of HIF-1α, the binding of HIF-1α to its coactivators, and the modulation of HIF-1α activity. Additionally, gene therapy approaches have been used to induce the overexpression of HIF or the disruption of the HIF pathway with antisense oligonucleotides. Abbreviations: PHD: proline-hydroxylase domain containing molecules; Ub: ubiquitin; VHL: von Hippel-Lindau protein. Image and footnote reproduced and published with the permission of Yale Journal of Biology and Medicine.
Paper: Hypoxia-inducible factor (HIF): how to improve osseointegration in hip arthroplasty secondary to avascular necrosis in sickle cell disease. Akintunde George, et al. EFORT Open Rev. 2019 Sep;4(9):567-575. PMC6771077, F2
Pathway figure: The hypoxia-inducible factor (HIF)-1 pathway
